Gene set: KEGG_ONE_CARBON_POOL_BY_FOLATE
Species: Arabidopsis thaliana
Database: PlantGSEA
Description: One carbon pool by folate
Collection: other

Genes (15):
- SHM4 (serine hydroxymethyltransferase 4)
- SHM6 (serine hydroxymethyltransferase 6)
- pde194 (formyltransferase)
- SHM1 (serine transhydroxymethyltransferase 1)
- AT2G35040 (AICARFT/IMPCHase bienzyme family protein)
- AT1G11860 (Glycine cleavage T-protein family)
- MTHFR1 (methylenetetrahydrofolate reductase 1)
- AT4G17360 (Formyl transferase)
- SHM3 (serine hydroxymethyltransferase 3)
- EDA36 (Pyridoxal phosphate (PLP)-dependent transferases superfamily protein)
- MTHFR2 (methylenetetrahydrofolate reductase 2)
- SHM7 (serine hydroxymethyltransferase 7)
- THY-1 (thymidylate synthase 1)
- AT1G31220 (Formyl transferase)
- COG0212 (NagB/RpiA/CoA transferase-like superfamily protein)
